D-Ornithine
KEGG compound C00515

Properties:
Formula: C5H12N2O2
Exact mass: 132.0899
Mol weight: 132.16

Reactions:
L-Ornithine <=> D-Ornithine (R00672, EC 5.1.1.10, 5.1.1.12)
D-Ornithine + H2O + Oxygen <=> 5-Amino-2-oxopentanoic acid + Ammonia + Hydrogen peroxide (R02457, EC 1.4.3.3)
D-Arginine + H2O <=> D-Ornithine + Urea (R02458, EC 3.5.3.10)
D-Ornithine + 2-Oxo acid <=> 5-Amino-2-oxopentanoic acid + D-Amino acid (R02459, EC 2.6.1.21)
D-Ornithine <=> Bacitracin (R02460)
D-Ornithine <=> (2R,4S)-2,4-Diaminopentanoate (R02461, EC 5.4.3.5)
D-Ornithine <=> Putrescine + CO2 (R12304, EC 4.1.1.116)
D-Ornithine + Citrate + ATP <=> N5-Citryl-D-ornithine + AMP + Diphosphate (R12353, EC 6.3.2.58)

Pathways:
D-Amino acid metabolism (map00470)
Biosynthesis of various siderophores (map00975)
Metabolic pathways (map01100)
Biosynthesis of secondary metabolites (map01110)

Modules:
Staphyloferrin A biosynthesis, L-ornithine => staphyloferrin A (M00876)

Cross-references:
CAS: 348-66-3
PubChem: 3798
PDB-CCD: ORD[PDBj]
NIKKAJI: J9.191J
